Thermodynamics of the reactions of pyrroline-5-carboxylate reductase (EC 1.5.1.2), NIST TECRDB

(S)-proline(aq) + NADP(aq) =D-1-pyrroline-5-carboxylate(aq) + NADPH(aq)
  Pahlich E.; Jdger H.-J.; Kaschel E.; Z. Pflanzenphysiol.; 101 137 (1981). Method: spectrophotometry. Buffer: glycine + NaOH (0.15 mol dm-3).
  - K' 4.3E-05, T 298.15 K, pH 9.23, rating C